Transport, extracellular in Cricetulus griseus (part 2 of 5)
Subsystem of iCHOv1_DG44, a genome-scale metabolic model of Cricetulus griseus. It holds 773 reactions and 134 genes.
The model file names no subsystems; reactions are grouped by the subsystem or pathway that their identifiers have in BiGG, VMH, KEGG or MetaCyc, so a group may be only a fragment of its pathway.

119. Resistance-Nodulation-Cell Division (RND) TCDB:2.A.60.1.14 (r2490)
   S-glutathionyl-ethacrynic-acid [extracellular space] + Bicarbonate [extracellular space] + Serotonin [cytosol] ⇌ S-glutathionyl-ethacrynic-acid [cytosol] + Bicarbonate [cytosol] + Serotonin [extracellular space]

120. Resistance-Nodulation-Cell Division (RND) TCDB:2.A.60.1.14 (r2493)
   S-glutathionyl-ethacrynic-acid [extracellular space] + Acetylcholine [cytosol] + Bicarbonate [extracellular space] ⇌ S-glutathionyl-ethacrynic-acid [cytosol] + Acetylcholine [extracellular space] + Bicarbonate [cytosol]

121. Resistance-Nodulation-Cell Division (RND) TCDB:2.A.60.1.14 (r2496)
   S-glutathionyl-ethacrynic-acid [extracellular space] + Dopamine [cytosol] + Bicarbonate [extracellular space] ⇌ S-glutathionyl-ethacrynic-acid [cytosol] + Dopamine [extracellular space] + Bicarbonate [cytosol]

122. Resistance-Nodulation-Cell Division (RND) TCDB:2.A.60.1.5 (r2220)
   S-glutathionyl-ethacrynic-acid [cytosol] + Arachidonic acid [extracellular space] + Bicarbonate [cytosol] ⇌ S-glutathionyl-ethacrynic-acid [extracellular space] + Arachidonic acid [cytosol] + Bicarbonate [extracellular space]

123. Resistance-Nodulation-Cell Division (RND) TCDB:2.A.60.1.5 (r2223)
   S-glutathionyl-ethacrynic-acid [cytosol] + Bicarbonate [cytosol] + Leukotriene C4 ER [extracellular space] ⇌ S-glutathionyl-ethacrynic-acid [extracellular space] + Bicarbonate [extracellular space] + Leukotriene C4 ER [cytosol]

124. Resistance-Nodulation-Cell Division (RND) TCDB:2.A.60.1.5 (r2226)
   S-glutathionyl-ethacrynic-acid [cytosol] + Estrone 3-sulfate [extracellular space] + Bicarbonate [cytosol] ⇌ S-glutathionyl-ethacrynic-acid [extracellular space] + Estrone 3-sulfate [cytosol] + Bicarbonate [extracellular space]

125. Resistance-Nodulation-Cell Division (RND) TCDB:2.A.60.1.5 (r2229)
   S-glutathionyl-ethacrynic-acid [cytosol] + Dehydroepiandrosterone sulfate [extracellular space] + Bicarbonate [cytosol] ⇌ S-glutathionyl-ethacrynic-acid [extracellular space] + Dehydroepiandrosterone sulfate [cytosol] + Bicarbonate [extracellular space]

126. Resistance-Nodulation-Cell Division (RND) TCDB:2.A.60.1.5 (r2232)
   S-glutathionyl-ethacrynic-acid [cytosol] + Bilirubin beta-diglucuronide [extracellular space] + Bicarbonate [cytosol] ⇌ S-glutathionyl-ethacrynic-acid [extracellular space] + Bilirubin beta-diglucuronide [cytosol] + Bicarbonate [extracellular space]

127. Resistance-Nodulation-Cell Division (RND) TCDB:2.A.60.1.5 (r2235)
   S-glutathionyl-ethacrynic-acid [cytosol] + Bicarbonate [cytosol] + Leukotriene D4 ER [extracellular space] ⇌ S-glutathionyl-ethacrynic-acid [extracellular space] + Bicarbonate [extracellular space] + Leukotriene D4 ER [cytosol]

128. Resistance-Nodulation-Cell Division (RND) TCDB:2.A.60.1.5 (r2244)
   S-glutathionyl-ethacrynic-acid [cytosol] + Bicarbonate [cytosol] + Leukotriene A4 cytosol [extracellular space] ⇌ S-glutathionyl-ethacrynic-acid [extracellular space] + Bicarbonate [extracellular space] + Leukotriene A4 cytosol [cytosol]

129. Resistance-Nodulation-Cell Division (RND) TCDB:2.A.60.1.5 (r2247)
   S-glutathionyl-ethacrynic-acid [cytosol] + Bicarbonate [cytosol] + Leukotriene B4(1-) [extracellular space] ⇌ S-glutathionyl-ethacrynic-acid [extracellular space] + Bicarbonate [extracellular space] + Leukotriene B4(1-) [cytosol]

130. Resistance-Nodulation-Cell Division (RND) TCDB:2.A.60.1.5 (r2250)
   S-glutathionyl-ethacrynic-acid [cytosol] + Bicarbonate [cytosol] + Leukotriene E4 cytosol [extracellular space] ⇌ S-glutathionyl-ethacrynic-acid [extracellular space] + Bicarbonate [extracellular space] + Leukotriene E4 cytosol [cytosol]

131. Resistance-Nodulation-Cell Division (RND) TCDB:2.A.60.1.5 (r2253)
   S-glutathionyl-ethacrynic-acid [cytosol] + Bicarbonate [cytosol] + Leukotriene F4 cytosol [extracellular space] ⇌ S-glutathionyl-ethacrynic-acid [extracellular space] + Bicarbonate [extracellular space] + Leukotriene F4 cytosol [cytosol]

132. Resistance-Nodulation-Cell Division (RND) TCDB:2.A.60.1.5 (r2256)
   S-glutathionyl-ethacrynic-acid [cytosol] + Bilirubin monoglucuronide [extracellular space] + Bicarbonate [cytosol] ⇌ S-glutathionyl-ethacrynic-acid [extracellular space] + Bilirubin monoglucuronide [cytosol] + Bicarbonate [extracellular space]

133. Resistance-Nodulation-Cell Division (RND) TCDB:2.A.60.1.5 (r2259)
   S-glutathionyl-ethacrynic-acid [cytosol] + Prostaglandin A1(1-) [extracellular space] + Bicarbonate [cytosol] ⇌ S-glutathionyl-ethacrynic-acid [extracellular space] + Prostaglandin A1(1-) [cytosol] + Bicarbonate [extracellular space]

134. Resistance-Nodulation-Cell Division (RND) TCDB:2.A.60.1.5 (r2262)
   S-glutathionyl-ethacrynic-acid [cytosol] + Prostaglandin A2 [extracellular space] + Bicarbonate [cytosol] ⇌ S-glutathionyl-ethacrynic-acid [extracellular space] + Prostaglandin A2 [cytosol] + Bicarbonate [extracellular space]

135. Resistance-Nodulation-Cell Division (RND) TCDB:2.A.60.1.5 (r2265)
   S-glutathionyl-ethacrynic-acid [cytosol] + Prostaglandin-b1 [extracellular space] + Bicarbonate [cytosol] ⇌ S-glutathionyl-ethacrynic-acid [extracellular space] + Prostaglandin-b1 [cytosol] + Bicarbonate [extracellular space]

136. Resistance-Nodulation-Cell Division (RND) TCDB:2.A.60.1.5 (r2268)
   S-glutathionyl-ethacrynic-acid [cytosol] + Prostaglandin-b2 [extracellular space] + Bicarbonate [cytosol] ⇌ S-glutathionyl-ethacrynic-acid [extracellular space] + Prostaglandin-b2 [cytosol] + Bicarbonate [extracellular space]

137. Resistance-Nodulation-Cell Division (RND) TCDB:2.A.60.1.5 (r2271)
   S-glutathionyl-ethacrynic-acid [cytosol] + Prostaglandin C1(1-) [extracellular space] + Bicarbonate [cytosol] ⇌ S-glutathionyl-ethacrynic-acid [extracellular space] + Prostaglandin C1(1-) [cytosol] + Bicarbonate [extracellular space]

138. Resistance-Nodulation-Cell Division (RND) TCDB:2.A.60.1.5 (r2274)
   S-glutathionyl-ethacrynic-acid [cytosol] + Prostaglandin-c2 [extracellular space] + Bicarbonate [cytosol] ⇌ S-glutathionyl-ethacrynic-acid [extracellular space] + Prostaglandin-c2 [cytosol] + Bicarbonate [extracellular space]

139. Resistance-Nodulation-Cell Division (RND) TCDB:2.A.60.1.5 (r2277)
   S-glutathionyl-ethacrynic-acid [cytosol] + Prostaglandin-d1 [extracellular space] + Bicarbonate [cytosol] ⇌ S-glutathionyl-ethacrynic-acid [extracellular space] + Prostaglandin-d1 [cytosol] + Bicarbonate [extracellular space]

140. Resistance-Nodulation-Cell Division (RND) TCDB:2.A.60.1.5 (r2280)
   S-glutathionyl-ethacrynic-acid [cytosol] + Bicarbonate [cytosol] + Prostaglandin D2 [extracellular space] ⇌ S-glutathionyl-ethacrynic-acid [extracellular space] + Bicarbonate [extracellular space] + Prostaglandin D2 [cytosol]

141. Resistance-Nodulation-Cell Division (RND) TCDB:2.A.60.1.5 (r2283)
   S-glutathionyl-ethacrynic-acid [cytosol] + Prostaglandin-d3 [extracellular space] + Bicarbonate [cytosol] ⇌ S-glutathionyl-ethacrynic-acid [extracellular space] + Prostaglandin-d3 [cytosol] + Bicarbonate [extracellular space]

142. Resistance-Nodulation-Cell Division (RND) TCDB:2.A.60.1.5 (r2286)
   S-glutathionyl-ethacrynic-acid [cytosol] + Bicarbonate [cytosol] + Prostaglandin E1 [extracellular space] ⇌ S-glutathionyl-ethacrynic-acid [extracellular space] + Bicarbonate [extracellular space] + Prostaglandin E1 [cytosol]

143. Resistance-Nodulation-Cell Division (RND) TCDB:2.A.60.1.5 (r2289)
   S-glutathionyl-ethacrynic-acid [cytosol] + Prostaglandin E3 [extracellular space] + Bicarbonate [cytosol] ⇌ S-glutathionyl-ethacrynic-acid [extracellular space] + Prostaglandin E3 [cytosol] + Bicarbonate [extracellular space]

144. Resistance-Nodulation-Cell Division (RND) TCDB:2.A.60.1.5 (r2292)
   S-glutathionyl-ethacrynic-acid [cytosol] + Prostaglandin-f1alpha [extracellular space] + Bicarbonate [cytosol] ⇌ S-glutathionyl-ethacrynic-acid [extracellular space] + Prostaglandin-f1alpha [cytosol] + Bicarbonate [extracellular space]

145. Resistance-Nodulation-Cell Division (RND) TCDB:2.A.60.1.5 (r2295)
   S-glutathionyl-ethacrynic-acid [cytosol] + Bicarbonate [cytosol] + Prostaglandin F2alpha [extracellular space] ⇌ S-glutathionyl-ethacrynic-acid [extracellular space] + Bicarbonate [extracellular space] + Prostaglandin F2alpha [cytosol]

146. Resistance-Nodulation-Cell Division (RND) TCDB:2.A.60.1.5 (r2298)
   S-glutathionyl-ethacrynic-acid [cytosol] + Prostaglandin-f2beta [extracellular space] + Bicarbonate [cytosol] ⇌ S-glutathionyl-ethacrynic-acid [extracellular space] + Prostaglandin-f2beta [cytosol] + Bicarbonate [extracellular space]

147. Resistance-Nodulation-Cell Division (RND) TCDB:2.A.60.1.5 (r2301)
   S-glutathionyl-ethacrynic-acid [cytosol] + Prostaglandin-g2 [extracellular space] + Bicarbonate [cytosol] ⇌ S-glutathionyl-ethacrynic-acid [extracellular space] + Prostaglandin-g2 [cytosol] + Bicarbonate [extracellular space]

148. Resistance-Nodulation-Cell Division (RND) TCDB:2.A.60.1.2 (r2333)
   Prostaglandin-g2 [extracellular space] + Reduced glutathione [cytosol] + Bicarbonate [cytosol] ⇌ Prostaglandin-g2 [cytosol] + Reduced glutathione [extracellular space] + Bicarbonate [extracellular space]

149. Organic anion transporter 5 Utilized transport (r2367)
   Prostaglandin-g2 [extracellular space] ⇌ Prostaglandin-g2 [cytosol]

150. Resistance-Nodulation-Cell Division (RND) TCDB:2.A.60.1.5 (r2299)
   Glutathionyl-leuc4 [cytosol] + Prostaglandin-g2 [extracellular space] + Bicarbonate [cytosol] ⇌ Glutathionyl-leuc4 [extracellular space] + Prostaglandin-g2 [cytosol] + Bicarbonate [extracellular space]

151. Resistance-Nodulation-Cell Division (RND) TCDB:2.A.60.1.14 (r2160)
   Glutathionyl-leuc4 [cytosol] + Bicarbonate [cytosol] + Taurocholic acid [extracellular space] ⇌ Glutathionyl-leuc4 [extracellular space] + Bicarbonate [extracellular space] + Taurocholic acid [cytosol]

152. Resistance-Nodulation-Cell Division (RND) TCDB:2.A.60.1.14 (r2163)
   Glutathionyl-leuc4 [cytosol] + Bicarbonate [cytosol] + Taurochenodeoxycholate [extracellular space] ⇌ Glutathionyl-leuc4 [extracellular space] + Bicarbonate [extracellular space] + Taurochenodeoxycholate [cytosol]

153. Resistance-Nodulation-Cell Division (RND) TCDB:2.A.60.1.14 (r2206)
   Glutathionyl-leuc4 [cytosol] + Bicarbonate [cytosol] + L-Thyroxine [extracellular space] ⇌ Glutathionyl-leuc4 [extracellular space] + Bicarbonate [extracellular space] + L-Thyroxine [cytosol]

154. Resistance-Nodulation-Cell Division (RND) TCDB:2.A.60.1.5 (r2305)
   Glutathionyl-leuc4 [cytosol] + Bicarbonate [cytosol] + Prostaglandin I2 [extracellular space] ⇌ Glutathionyl-leuc4 [extracellular space] + Bicarbonate [extracellular space] + Prostaglandin I2 [cytosol]

155. Resistance-Nodulation-Cell Division (RND) TCDB:2.A.60.1.14 (r2209)
   Glutathionyl-leuc4 [cytosol] + Bicarbonate [cytosol] + Triiodothyronine [extracellular space] ⇌ Glutathionyl-leuc4 [extracellular space] + Bicarbonate [extracellular space] + Triiodothyronine [cytosol]

156. Resistance-Nodulation-Cell Division (RND) TCDB:2.A.60.1.14 (r2190)
   Glutathionyl-leuc4 [cytosol] + Sulfochenodeoxycholate [extracellular space] + Bicarbonate [cytosol] ⇌ Glutathionyl-leuc4 [extracellular space] + Sulfochenodeoxycholate [cytosol] + Bicarbonate [extracellular space]

157. Resistance-Nodulation-Cell Division (RND) TCDB:2.A.60.1.14 (r2215)
   Glutathionyl-leuc4 [cytosol] + Bicarbonate [cytosol] + Prostaglandin E2 [extracellular space] ⇌ Glutathionyl-leuc4 [extracellular space] + Bicarbonate [extracellular space] + Prostaglandin E2 [cytosol]

158. Resistance-Nodulation-Cell Division (RND) TCDB:2.A.60.1.14 (r2482)
   Glutathionyl-leuc4 [extracellular space] + Bicarbonate [extracellular space] + Histamine extracellular [cytosol] ⇌ Glutathionyl-leuc4 [cytosol] + Bicarbonate [cytosol] + Histamine extracellular [extracellular space]

159. ATP-binding Cassette (ABC) TCDB:3.A.1.208.15 (r1531)
   Glutathionyl-leuc4 [cytosol] + ATP [cytosol] + H2O [cytosol] → Glutathionyl-leuc4 [extracellular space] + ADP [cytosol] + 2 H+ [cytosol] + Phosphate [cytosol]

160. Resistance-Nodulation-Cell Division (RND) TCDB:2.A.60.1.14 (r2485)
   Glutathionyl-leuc4 [extracellular space] + Bicarbonate [extracellular space] + Norepinephrine [cytosol] ⇌ Glutathionyl-leuc4 [cytosol] + Bicarbonate [cytosol] + Norepinephrine [extracellular space]

161. Resistance-Nodulation-Cell Division (RND) TCDB:2.A.60.1.5 (r2218)
   Glutathionyl-leuc4 [cytosol] + Arachidonic acid [extracellular space] + Bicarbonate [cytosol] ⇌ Glutathionyl-leuc4 [extracellular space] + Arachidonic acid [cytosol] + Bicarbonate [extracellular space]

162. Resistance-Nodulation-Cell Division (RND) TCDB:2.A.60.1.14 (r2488)
   Glutathionyl-leuc4 [extracellular space] + Bicarbonate [extracellular space] + Serotonin [cytosol] ⇌ Glutathionyl-leuc4 [cytosol] + Bicarbonate [cytosol] + Serotonin [extracellular space]

163. Resistance-Nodulation-Cell Division (RND) TCDB:2.A.60.1.14 (r2491)
   Glutathionyl-leuc4 [extracellular space] + Acetylcholine [cytosol] + Bicarbonate [extracellular space] ⇌ Glutathionyl-leuc4 [cytosol] + Acetylcholine [extracellular space] + Bicarbonate [cytosol]

164. Resistance-Nodulation-Cell Division (RND) TCDB:2.A.60.1.14 (r2494)
   Glutathionyl-leuc4 [extracellular space] + Dopamine [cytosol] + Bicarbonate [extracellular space] ⇌ Glutathionyl-leuc4 [cytosol] + Dopamine [extracellular space] + Bicarbonate [cytosol]

165. Resistance-Nodulation-Cell Division (RND) TCDB:2.A.60.1.5 (r2221)
   Glutathionyl-leuc4 [cytosol] + Bicarbonate [cytosol] + Leukotriene C4 ER [extracellular space] ⇌ Glutathionyl-leuc4 [extracellular space] + Bicarbonate [extracellular space] + Leukotriene C4 ER [cytosol]

166. Resistance-Nodulation-Cell Division (RND) TCDB:2.A.60.1.5 (r2224)
   Glutathionyl-leuc4 [cytosol] + Estrone 3-sulfate [extracellular space] + Bicarbonate [cytosol] ⇌ Glutathionyl-leuc4 [extracellular space] + Estrone 3-sulfate [cytosol] + Bicarbonate [extracellular space]

167. Resistance-Nodulation-Cell Division (RND) TCDB:2.A.60.1.5 (r2227)
   Glutathionyl-leuc4 [cytosol] + Dehydroepiandrosterone sulfate [extracellular space] + Bicarbonate [cytosol] ⇌ Glutathionyl-leuc4 [extracellular space] + Dehydroepiandrosterone sulfate [cytosol] + Bicarbonate [extracellular space]

168. Resistance-Nodulation-Cell Division (RND) TCDB:2.A.60.1.5 (r2230)
   Glutathionyl-leuc4 [cytosol] + Bilirubin beta-diglucuronide [extracellular space] + Bicarbonate [cytosol] ⇌ Glutathionyl-leuc4 [extracellular space] + Bilirubin beta-diglucuronide [cytosol] + Bicarbonate [extracellular space]

169. Resistance-Nodulation-Cell Division (RND) TCDB:2.A.60.1.5 (r2233)
   Glutathionyl-leuc4 [cytosol] + Bicarbonate [cytosol] + Leukotriene D4 ER [extracellular space] ⇌ Glutathionyl-leuc4 [extracellular space] + Bicarbonate [extracellular space] + Leukotriene D4 ER [cytosol]

170. Resistance-Nodulation-Cell Division (RND) TCDB:2.A.60.1.5 (r2242)
   Glutathionyl-leuc4 [cytosol] + Bicarbonate [cytosol] + Leukotriene A4 cytosol [extracellular space] ⇌ Glutathionyl-leuc4 [extracellular space] + Bicarbonate [extracellular space] + Leukotriene A4 cytosol [cytosol]

171. Resistance-Nodulation-Cell Division (RND) TCDB:2.A.60.1.5 (r2245)
   Glutathionyl-leuc4 [cytosol] + Bicarbonate [cytosol] + Leukotriene B4(1-) [extracellular space] ⇌ Glutathionyl-leuc4 [extracellular space] + Bicarbonate [extracellular space] + Leukotriene B4(1-) [cytosol]

172. Resistance-Nodulation-Cell Division (RND) TCDB:2.A.60.1.5 (r2248)
   Glutathionyl-leuc4 [cytosol] + Bicarbonate [cytosol] + Leukotriene E4 cytosol [extracellular space] ⇌ Glutathionyl-leuc4 [extracellular space] + Bicarbonate [extracellular space] + Leukotriene E4 cytosol [cytosol]

173. Resistance-Nodulation-Cell Division (RND) TCDB:2.A.60.1.5 (r2251)
   Glutathionyl-leuc4 [cytosol] + Bicarbonate [cytosol] + Leukotriene F4 cytosol [extracellular space] ⇌ Glutathionyl-leuc4 [extracellular space] + Bicarbonate [extracellular space] + Leukotriene F4 cytosol [cytosol]

174. Resistance-Nodulation-Cell Division (RND) TCDB:2.A.60.1.5 (r2254)
   Glutathionyl-leuc4 [cytosol] + Bilirubin monoglucuronide [extracellular space] + Bicarbonate [cytosol] ⇌ Glutathionyl-leuc4 [extracellular space] + Bilirubin monoglucuronide [cytosol] + Bicarbonate [extracellular space]

175. Resistance-Nodulation-Cell Division (RND) TCDB:2.A.60.1.5 (r2257)
   Glutathionyl-leuc4 [cytosol] + Prostaglandin A1(1-) [extracellular space] + Bicarbonate [cytosol] ⇌ Glutathionyl-leuc4 [extracellular space] + Prostaglandin A1(1-) [cytosol] + Bicarbonate [extracellular space]

176. Resistance-Nodulation-Cell Division (RND) TCDB:2.A.60.1.5 (r2260)
   Glutathionyl-leuc4 [cytosol] + Prostaglandin A2 [extracellular space] + Bicarbonate [cytosol] ⇌ Glutathionyl-leuc4 [extracellular space] + Prostaglandin A2 [cytosol] + Bicarbonate [extracellular space]

177. Resistance-Nodulation-Cell Division (RND) TCDB:2.A.60.1.5 (r2263)
   Glutathionyl-leuc4 [cytosol] + Prostaglandin-b1 [extracellular space] + Bicarbonate [cytosol] ⇌ Glutathionyl-leuc4 [extracellular space] + Prostaglandin-b1 [cytosol] + Bicarbonate [extracellular space]

178. Resistance-Nodulation-Cell Division (RND) TCDB:2.A.60.1.5 (r2266)
   Glutathionyl-leuc4 [cytosol] + Prostaglandin-b2 [extracellular space] + Bicarbonate [cytosol] ⇌ Glutathionyl-leuc4 [extracellular space] + Prostaglandin-b2 [cytosol] + Bicarbonate [extracellular space]

179. Resistance-Nodulation-Cell Division (RND) TCDB:2.A.60.1.5 (r2269)
   Glutathionyl-leuc4 [cytosol] + Prostaglandin C1(1-) [extracellular space] + Bicarbonate [cytosol] ⇌ Glutathionyl-leuc4 [extracellular space] + Prostaglandin C1(1-) [cytosol] + Bicarbonate [extracellular space]

180. Resistance-Nodulation-Cell Division (RND) TCDB:2.A.60.1.5 (r2272)
   Glutathionyl-leuc4 [cytosol] + Prostaglandin-c2 [extracellular space] + Bicarbonate [cytosol] ⇌ Glutathionyl-leuc4 [extracellular space] + Prostaglandin-c2 [cytosol] + Bicarbonate [extracellular space]

181. Resistance-Nodulation-Cell Division (RND) TCDB:2.A.60.1.5 (r2275)
   Glutathionyl-leuc4 [cytosol] + Prostaglandin-d1 [extracellular space] + Bicarbonate [cytosol] ⇌ Glutathionyl-leuc4 [extracellular space] + Prostaglandin-d1 [cytosol] + Bicarbonate [extracellular space]

182. Resistance-Nodulation-Cell Division (RND) TCDB:2.A.60.1.5 (r2278)
   Glutathionyl-leuc4 [cytosol] + Bicarbonate [cytosol] + Prostaglandin D2 [extracellular space] ⇌ Glutathionyl-leuc4 [extracellular space] + Bicarbonate [extracellular space] + Prostaglandin D2 [cytosol]

183. Resistance-Nodulation-Cell Division (RND) TCDB:2.A.60.1.5 (r2281)
   Glutathionyl-leuc4 [cytosol] + Prostaglandin-d3 [extracellular space] + Bicarbonate [cytosol] ⇌ Glutathionyl-leuc4 [extracellular space] + Prostaglandin-d3 [cytosol] + Bicarbonate [extracellular space]

184. Resistance-Nodulation-Cell Division (RND) TCDB:2.A.60.1.5 (r2284)
   Glutathionyl-leuc4 [cytosol] + Bicarbonate [cytosol] + Prostaglandin E1 [extracellular space] ⇌ Glutathionyl-leuc4 [extracellular space] + Bicarbonate [extracellular space] + Prostaglandin E1 [cytosol]

185. Resistance-Nodulation-Cell Division (RND) TCDB:2.A.60.1.5 (r2287)
   Glutathionyl-leuc4 [cytosol] + Prostaglandin E3 [extracellular space] + Bicarbonate [cytosol] ⇌ Glutathionyl-leuc4 [extracellular space] + Prostaglandin E3 [cytosol] + Bicarbonate [extracellular space]

186. Resistance-Nodulation-Cell Division (RND) TCDB:2.A.60.1.5 (r2290)
   Glutathionyl-leuc4 [cytosol] + Prostaglandin-f1alpha [extracellular space] + Bicarbonate [cytosol] ⇌ Glutathionyl-leuc4 [extracellular space] + Prostaglandin-f1alpha [cytosol] + Bicarbonate [extracellular space]

187. Resistance-Nodulation-Cell Division (RND) TCDB:2.A.60.1.5 (r2293)
   Glutathionyl-leuc4 [cytosol] + Bicarbonate [cytosol] + Prostaglandin F2alpha [extracellular space] ⇌ Glutathionyl-leuc4 [extracellular space] + Bicarbonate [extracellular space] + Prostaglandin F2alpha [cytosol]

188. Resistance-Nodulation-Cell Division (RND) TCDB:2.A.60.1.5 (r2296)
   Glutathionyl-leuc4 [cytosol] + Prostaglandin-f2beta [extracellular space] + Bicarbonate [cytosol] ⇌ Glutathionyl-leuc4 [extracellular space] + Prostaglandin-f2beta [cytosol] + Bicarbonate [extracellular space]

189. Resistance-Nodulation-Cell Division (RND) TCDB:2.A.60.1.5 (r2302)
   Glutathionyl-leuc4 [cytosol] + Bicarbonate [cytosol] + Prostaglandin H2 [extracellular space] ⇌ Glutathionyl-leuc4 [extracellular space] + Bicarbonate [extracellular space] + Prostaglandin H2 [cytosol]

190. Leukotriene C4 transport via bicarbonate countertransport (LEUKTRC4t)
   Bicarbonate [cytosol] + Leukotriene C4 ER [extracellular space] ⇌ Bicarbonate [extracellular space] + Leukotriene C4 ER [cytosol]
   Genes: Slco1b3

191. Bilirubin beta-diglucuronide transport via bicarbonate countertransport (BILDGLCURt)
   Bilirubin beta-diglucuronide [extracellular space] + Bicarbonate [cytosol] ⇌ Bilirubin beta-diglucuronide [cytosol] + Bicarbonate [extracellular space]
   Genes: Slco1b3

192. Resistance-Nodulation-Cell Division (RND) TCDB:2.A.60.1.5 (r2199)
   Bilirubin beta-diglucuronide [extracellular space] + Reduced glutathione [cytosol] + Bicarbonate [cytosol] ⇌ Bilirubin beta-diglucuronide [cytosol] + Reduced glutathione [extracellular space] + Bicarbonate [extracellular space]

193. Organic anion transporter 5 Utilized transport (r2344)
   Bilirubin beta-diglucuronide [extracellular space] ⇌ Bilirubin beta-diglucuronide [cytosol]

194. Resistance-Nodulation-Cell Division (RND) TCDB:2.A.60.1.14 (r2140)
   Glycocholate [extracellular space] + Reduced glutathione [cytosol] + Bicarbonate [cytosol] ⇌ Glycocholate [cytosol] + Reduced glutathione [extracellular space] + Bicarbonate [extracellular space]

195. Glycocholate transport via bicarbonate countertransport (GCHOLAt)
   Glycocholate [extracellular space] + Bicarbonate [cytosol] ⇌ Glycocholate [cytosol] + Bicarbonate [extracellular space]
   Genes: LOC100771487 or Slco1b3 or LOC100771780

196. ABC bile acid transporter (GCHOLAt3)
   ATP [cytosol] + Glycocholate [cytosol] + H2O [cytosol] → ADP [cytosol] + Glycocholate [extracellular space] + H+ [cytosol] + Phosphate [cytosol]
   Genes: Abcc3 or Abcb11

197. Bile acid intracellular transport (GCHOLAte)
   Glycocholate [extracellular space] ⇌ Glycocholate [cytosol]

198. Na(+)/bile acid cotransporter Active transport (r0992)
   Lepidimoide [extracellular space] + Glycocholate [extracellular space] ⇌ Lepidimoide [cytosol] + Glycocholate [cytosol]

199. Active transport (r1027)
   Lepidimoide [extracellular space] + Chenodeoxyglycocholate [extracellular space] ⇌ Lepidimoide [cytosol] + Chenodeoxyglycocholate [cytosol]

200. Bile acid intracellular transport (DGCHOLte)
   Chenodeoxyglycocholate [extracellular space] ⇌ Chenodeoxyglycocholate [cytosol]

201. ATP-binding Cassette (ABC) TCDB:3.A.1.201.2 (r1026)
   ATP [cytosol] + Chenodeoxyglycocholate [cytosol] + H2O [cytosol] → ADP [cytosol] + Chenodeoxyglycocholate [extracellular space] + H+ [cytosol] + Phosphate [cytosol]

202. Glycoside-Pentoside-Hexuronide (GPH):Cation Symporter TCDB:2.A.28.1.1 (r1498)
   Chenodeoxyglycocholate [extracellular space] + 2 Sodium [extracellular space] → Chenodeoxyglycocholate [cytosol] + 2 Sodium [cytosol]

203. Bilirubin monoglucuronide transport via bicarbonate countertransport (BILGLCURt)
   Bilirubin monoglucuronide [extracellular space] + Bicarbonate [cytosol] ⇌ Bilirubin monoglucuronide [cytosol] + Bicarbonate [extracellular space]
   Genes: Slco1b3

204. Resistance-Nodulation-Cell Division (RND) TCDB:2.A.60.1.5 (r2202)
   Bilirubin monoglucuronide [extracellular space] + Reduced glutathione [cytosol] + Bicarbonate [cytosol] ⇌ Bilirubin monoglucuronide [cytosol] + Reduced glutathione [extracellular space] + Bicarbonate [extracellular space]

205. Organic anion transporter 5 Utilized transport (r2353)
   Bilirubin monoglucuronide [extracellular space] ⇌ Bilirubin monoglucuronide [cytosol]

206. Resistance-Nodulation-Cell Division (RND) TCDB:2.A.60.1.5 (r2255)
   S-glutathionyl-2-4-dinitrobenzene [cytosol] + Bilirubin monoglucuronide [extracellular space] + Bicarbonate [cytosol] ⇌ S-glutathionyl-2-4-dinitrobenzene [extracellular space] + Bilirubin monoglucuronide [cytosol] + Bicarbonate [extracellular space]

207. Resistance-Nodulation-Cell Division (RND) TCDB:2.A.60.1.5 (r2243)
   S-glutathionyl-2-4-dinitrobenzene [cytosol] + Bicarbonate [cytosol] + Leukotriene A4 cytosol [extracellular space] ⇌ S-glutathionyl-2-4-dinitrobenzene [extracellular space] + Bicarbonate [extracellular space] + Leukotriene A4 cytosol [cytosol]

208. Resistance-Nodulation-Cell Division (RND) TCDB:2.A.60.1.5 (r2246)
   S-glutathionyl-2-4-dinitrobenzene [cytosol] + Bicarbonate [cytosol] + Leukotriene B4(1-) [extracellular space] ⇌ S-glutathionyl-2-4-dinitrobenzene [extracellular space] + Bicarbonate [extracellular space] + Leukotriene B4(1-) [cytosol]

209. Resistance-Nodulation-Cell Division (RND) TCDB:2.A.60.1.5 (r2249)
   S-glutathionyl-2-4-dinitrobenzene [cytosol] + Bicarbonate [cytosol] + Leukotriene E4 cytosol [extracellular space] ⇌ S-glutathionyl-2-4-dinitrobenzene [extracellular space] + Bicarbonate [extracellular space] + Leukotriene E4 cytosol [cytosol]

210. Resistance-Nodulation-Cell Division (RND) TCDB:2.A.60.1.5 (r2252)
   S-glutathionyl-2-4-dinitrobenzene [cytosol] + Bicarbonate [cytosol] + Leukotriene F4 cytosol [extracellular space] ⇌ S-glutathionyl-2-4-dinitrobenzene [extracellular space] + Bicarbonate [extracellular space] + Leukotriene F4 cytosol [cytosol]

211. Resistance-Nodulation-Cell Division (RND) TCDB:2.A.60.1.5 (r2258)
   S-glutathionyl-2-4-dinitrobenzene [cytosol] + Prostaglandin A1(1-) [extracellular space] + Bicarbonate [cytosol] ⇌ S-glutathionyl-2-4-dinitrobenzene [extracellular space] + Prostaglandin A1(1-) [cytosol] + Bicarbonate [extracellular space]

212. Resistance-Nodulation-Cell Division (RND) TCDB:2.A.60.1.5 (r2261)
   S-glutathionyl-2-4-dinitrobenzene [cytosol] + Prostaglandin A2 [extracellular space] + Bicarbonate [cytosol] ⇌ S-glutathionyl-2-4-dinitrobenzene [extracellular space] + Prostaglandin A2 [cytosol] + Bicarbonate [extracellular space]

213. Resistance-Nodulation-Cell Division (RND) TCDB:2.A.60.1.5 (r2264)
   S-glutathionyl-2-4-dinitrobenzene [cytosol] + Prostaglandin-b1 [extracellular space] + Bicarbonate [cytosol] ⇌ S-glutathionyl-2-4-dinitrobenzene [extracellular space] + Prostaglandin-b1 [cytosol] + Bicarbonate [extracellular space]

214. Resistance-Nodulation-Cell Division (RND) TCDB:2.A.60.1.5 (r2267)
   S-glutathionyl-2-4-dinitrobenzene [cytosol] + Prostaglandin-b2 [extracellular space] + Bicarbonate [cytosol] ⇌ S-glutathionyl-2-4-dinitrobenzene [extracellular space] + Prostaglandin-b2 [cytosol] + Bicarbonate [extracellular space]

215. Resistance-Nodulation-Cell Division (RND) TCDB:2.A.60.1.5 (r2270)
   S-glutathionyl-2-4-dinitrobenzene [cytosol] + Prostaglandin C1(1-) [extracellular space] + Bicarbonate [cytosol] ⇌ S-glutathionyl-2-4-dinitrobenzene [extracellular space] + Prostaglandin C1(1-) [cytosol] + Bicarbonate [extracellular space]

216. Resistance-Nodulation-Cell Division (RND) TCDB:2.A.60.1.5 (r2273)
   S-glutathionyl-2-4-dinitrobenzene [cytosol] + Prostaglandin-c2 [extracellular space] + Bicarbonate [cytosol] ⇌ S-glutathionyl-2-4-dinitrobenzene [extracellular space] + Prostaglandin-c2 [cytosol] + Bicarbonate [extracellular space]

217. Resistance-Nodulation-Cell Division (RND) TCDB:2.A.60.1.5 (r2276)
   S-glutathionyl-2-4-dinitrobenzene [cytosol] + Prostaglandin-d1 [extracellular space] + Bicarbonate [cytosol] ⇌ S-glutathionyl-2-4-dinitrobenzene [extracellular space] + Prostaglandin-d1 [cytosol] + Bicarbonate [extracellular space]

218. Resistance-Nodulation-Cell Division (RND) TCDB:2.A.60.1.5 (r2279)
   S-glutathionyl-2-4-dinitrobenzene [cytosol] + Bicarbonate [cytosol] + Prostaglandin D2 [extracellular space] ⇌ S-glutathionyl-2-4-dinitrobenzene [extracellular space] + Bicarbonate [extracellular space] + Prostaglandin D2 [cytosol]

219. Resistance-Nodulation-Cell Division (RND) TCDB:2.A.60.1.5 (r2282)
   S-glutathionyl-2-4-dinitrobenzene [cytosol] + Prostaglandin-d3 [extracellular space] + Bicarbonate [cytosol] ⇌ S-glutathionyl-2-4-dinitrobenzene [extracellular space] + Prostaglandin-d3 [cytosol] + Bicarbonate [extracellular space]

220. Resistance-Nodulation-Cell Division (RND) TCDB:2.A.60.1.5 (r2285)
   S-glutathionyl-2-4-dinitrobenzene [cytosol] + Bicarbonate [cytosol] + Prostaglandin E1 [extracellular space] ⇌ S-glutathionyl-2-4-dinitrobenzene [extracellular space] + Bicarbonate [extracellular space] + Prostaglandin E1 [cytosol]

221. Resistance-Nodulation-Cell Division (RND) TCDB:2.A.60.1.5 (r2288)
   S-glutathionyl-2-4-dinitrobenzene [cytosol] + Prostaglandin E3 [extracellular space] + Bicarbonate [cytosol] ⇌ S-glutathionyl-2-4-dinitrobenzene [extracellular space] + Prostaglandin E3 [cytosol] + Bicarbonate [extracellular space]

222. Resistance-Nodulation-Cell Division (RND) TCDB:2.A.60.1.5 (r2291)
   S-glutathionyl-2-4-dinitrobenzene [cytosol] + Prostaglandin-f1alpha [extracellular space] + Bicarbonate [cytosol] ⇌ S-glutathionyl-2-4-dinitrobenzene [extracellular space] + Prostaglandin-f1alpha [cytosol] + Bicarbonate [extracellular space]

223. Resistance-Nodulation-Cell Division (RND) TCDB:2.A.60.1.5 (r2294)
   S-glutathionyl-2-4-dinitrobenzene [cytosol] + Bicarbonate [cytosol] + Prostaglandin F2alpha [extracellular space] ⇌ S-glutathionyl-2-4-dinitrobenzene [extracellular space] + Bicarbonate [extracellular space] + Prostaglandin F2alpha [cytosol]

224. Resistance-Nodulation-Cell Division (RND) TCDB:2.A.60.1.5 (r2297)
   S-glutathionyl-2-4-dinitrobenzene [cytosol] + Prostaglandin-f2beta [extracellular space] + Bicarbonate [cytosol] ⇌ S-glutathionyl-2-4-dinitrobenzene [extracellular space] + Prostaglandin-f2beta [cytosol] + Bicarbonate [extracellular space]

225. Resistance-Nodulation-Cell Division (RND) TCDB:2.A.60.1.5 (r2300)
   S-glutathionyl-2-4-dinitrobenzene [cytosol] + Prostaglandin-g2 [extracellular space] + Bicarbonate [cytosol] ⇌ S-glutathionyl-2-4-dinitrobenzene [extracellular space] + Prostaglandin-g2 [cytosol] + Bicarbonate [extracellular space]

226. Bilirubin transport via bicarbonate countertransport (BILIRUBt2)
   Bilirubin cytosol [extracellular space] + Bicarbonate [cytosol] ⇌ Bilirubin cytosol [cytosol] + Bicarbonate [extracellular space]
   Genes: Slco1b3

227. Resistance-Nodulation-Cell Division (RND) TCDB:2.A.60.1.14 (r2193)
   Bilirubin cytosol [extracellular space] + Reduced glutathione [cytosol] + Bicarbonate [cytosol] ⇌ Bilirubin cytosol [cytosol] + Reduced glutathione [extracellular space] + Bicarbonate [extracellular space]

228. Resistance-Nodulation-Cell Division (RND) TCDB:2.A.60.1.14 (r2141)
   Reduced glutathione [cytosol] + Bicarbonate [cytosol] + Taurocholic acid [extracellular space] ⇌ Reduced glutathione [extracellular space] + Bicarbonate [extracellular space] + Taurocholic acid [cytosol]

229. Resistance-Nodulation-Cell Division (RND) TCDB:2.A.60.1.14 (r2142)
   Reduced glutathione [cytosol] + Bicarbonate [cytosol] + Taurochenodeoxycholate [extracellular space] ⇌ Reduced glutathione [extracellular space] + Bicarbonate [extracellular space] + Taurochenodeoxycholate [cytosol]

230. Resistance-Nodulation-Cell Division (RND) TCDB:2.A.60.1.14 (r2308)
   Reduced glutathione [cytosol] + Bicarbonate [cytosol] + Histamine extracellular [extracellular space] ⇌ Reduced glutathione [extracellular space] + Bicarbonate [extracellular space] + Histamine extracellular [cytosol]

231. Resistance-Nodulation-Cell Division (RND) TCDB:2.A.60.1.14 (r2309)
   Reduced glutathione [cytosol] + Bicarbonate [cytosol] + Norepinephrine [extracellular space] ⇌ Reduced glutathione [extracellular space] + Bicarbonate [extracellular space] + Norepinephrine [cytosol]

232. Resistance-Nodulation-Cell Division (RND) TCDB:2.A.60.1.14 (r2310)
   Reduced glutathione [cytosol] + Bicarbonate [cytosol] + Serotonin [extracellular space] ⇌ Reduced glutathione [extracellular space] + Bicarbonate [extracellular space] + Serotonin [cytosol]

233. Resistance-Nodulation-Cell Division (RND) TCDB:2.A.60.1.14 (r2311)
   Acetylcholine [extracellular space] + Reduced glutathione [cytosol] + Bicarbonate [cytosol] ⇌ Acetylcholine [cytosol] + Reduced glutathione [extracellular space] + Bicarbonate [extracellular space]

234. Major Facilitator(MFS) TCDB:2.A.1.19.1 (r2338)
   Acetylcholine [extracellular space] ⇌ Acetylcholine [cytosol]

235. Resistance-Nodulation-Cell Division (RND) TCDB:2.A.60.1.14 (r2312)
   Dopamine [extracellular space] + Reduced glutathione [cytosol] + Bicarbonate [cytosol] ⇌ Dopamine [cytosol] + Reduced glutathione [extracellular space] + Bicarbonate [extracellular space]